Endoribonuclease MazF (mazF, b2782, UniProt P0AE70)

Organism: Escherichia coli K-12 MG1655
EC: 3.1.27.-
General function: transcription, DNA-templated
Specific function: Toxic component of a type II toxin-antitoxin (TA) module. A sequence-specific endoribonuclease it inhibits protein synthesis by cleaving mRNA and inducing bacterial stasis. It is stable, single-strand specific with mRNA cleavage independent of the ribosome, although translation enhances cleavage for some mRNAs (PubMed:18854355). Cleavage occurs at the 5'-end of ACA sequences, yielding a 2',3'-cyclic phosphate and a free 5'-OH, although cleavage can also occur on the 3'-end of the first A (PubMed:15537630, PubMed:23280569). Digests 16S rRNA in vivo 43 nts upstream of the C-terminus; this removes the anti-Shine-Dalgarno sequence forming a mixed population of wild-type and "stress ribosomes". Stress ribosomes do not translate leader-containing mRNA but are proficient in translation of leaderless mRNA, which alters the protein expression profile of the cell; MazF produces some leaderless mRNA (PubMed:21944167). The toxic endoribonuclease activity is inhibited by its labile cognate antitoxin MazE. Toxicity results when the levels of MazE decrease in the cell, leading to mRNA degradation. This effect can be rescued by expression of MazE, but after 6 hours in rich medium overexpression of MazF leads to programmed cell death (PubMed:8650219, PubMed:11222603). MazF-mediated cell death occurs following a number of stress conditions in a relA-dependent fashion and only when cells are in log phase; sigma factor S (rpoS) protects stationary phase cells from MazF-killing (PubMed:15150257, PubMed:19251848). Cell growth and viability are not affected when MazF and MazE are coexpressed. Both MazE and MazE-MazF bind to the promoter region of the mazE-mazF operon to inhibit their own transcription. MazE has higher affinity for promoter DNA in the presence of MazF (PubMed:25564525). Cross-talk can occur between different TA modules. Ectopic expression of this toxin induces transcription of the relBEF TA module operon with specific cleavage of the mRNA produced (PubMed:23432955).Might also serve to protect cells against bacteriophage; in the presence of MazE-MazF fewer P1 phage are produced than in a disrupted strain. For strain K38 most wild-type cells are killed but not by phage lysis; it was suggested that MazE-MazF causes P1 phage exclusion from the bacterial population. This phenomenon is strain dependent.The physiological role of this TA module is debated. Programmed cell death (PCD) occurs when cells are at high density and depends on the presence of MazE-MazF and a quorum sensing pentapeptide, the extracellular death factor (EDF) with sequence Asn-Asn-Trp-Asn-Asn (NNWNN), probably produced from the zwf gene product glucose-6-phosphate 1-dehydrogenase (PubMed:17962566, PubMed:18310334). Cell death governed by the MazE-MazF and DinJ-YafQ TA modules seems to play a role in biofilm formation, while MazE-MazF is also implicated in cell death in liquid media (PubMed:19707553). Implicated in hydroxy radical-mediated cell death induced by hydroxyurea treatment (PubMed:20005847, PubMed:23416055). In conjunction with EDF prevents apoptotic-like death (ALD) in the presence of DNA damaging agents, probably by reducing recA mRNA levels in a non-endonuclease-mediated manner (PubMed:22412352). Other studies (in strains BW25113 and MC4100, the latter makes EDF) demonstrate MazF does not cause PCD but instead bacteriostasis and possibly a dormant state as well as persister cell generation (PubMed:24375411).

Gene Ontology:
Function: DNA binding; endoribonuclease activity; mRNA catabolic process; negative regulation of cell growth; quorum sensing; regulation of transcription, DNA-templated; RNA binding; RNA phosphodiester bond hydrolysis, endonucleolytic; rRNA catabolic process; transcription, DNA-templated